GDF15
Organism: Homo sapiens
Identifier: Q99988
Protein name: Growth/differentiation factor 15

Regulation collected from pathway and interaction resources:
1. SP1 (Transcription factor Sp1) activates GDF15 [SPIKE; PMID 11895857]
2. TP53 (Cellular tumor antigen p53) activates GDF15 [SPIKE, Wang; PMID 17276395]
3. Signalling regulators without a cited paper, each activates GDF15: NFKB1, PPARG, PTGS1, TNF, TP63, TP73 [Wang]
4. Signalling regulators without a cited paper, each inhibits GDF15: RNF41 [Wang]
5. TP53 (Cellular tumor antigen p53) induces transcription of GDF15 [DoRothEA-A, DoRothEA-reviews, ExTRI, HOCOMOCO, HTRI, HTRIdb, JASPAR, PAZAR, ReMap, RegNetwork, TRED, TRRUST, DoRothEA confidence A; PMID 10618379, 10777512, 11895857, 11994274, 12011055, 12767058, 16435911, 17191121, 17276395, 17569660, 17762884, 20230799, 21586550]
6. EGR1 (Early growth response protein 1) induces transcription of GDF15 [ExTRI, GEREDB, PAZAR, RegNetwork, SIGNOR, TRED, TRRUST, DoRothEA confidence A; PMID 14662774, 15509713, 17191121, 17715378, 18801729, 24440808]
7. ATF3 (Cyclic AMP-dependent transcription factor ATF-3) induces transcription of GDF15 [ARACNe-GTEx, DoRothEA-A, ExTRI, NTNU.Curated, ReMap, SIGNOR, TRRUST, DoRothEA confidence A; PMID 15670751, 16286461, 20110283, 23178451]
8. CEBPB (CCAAT/enhancer-binding protein beta) induces transcription of GDF15 [ExTRI, SIGNOR, TRRUST, DoRothEA confidence D; PMID 20110283, 24086573]
9. KLF4 (Krueppel-like factor 4) activates (majority of sources) or inhibits GDF15 [ExTRI, NTNU.Curated, TRRUST, DoRothEA confidence D; PMID 20385121, 22750490]
10. PPARG (Peroxisome proliferator-activated receptor gamma) induces transcription of GDF15 [GEREDB, TRRUST, DoRothEA confidence D; PMID 14662774, 20385121]
11. SP1 (Transcription factor Sp1) induces transcription of GDF15 [ExTRI, NTNU.Curated, ReMap, DoRothEA confidence D; PMID 11445565, 20230799]
12. HIF1A (Hypoxia-inducible factor 1-alpha) regulates transcription of GDF15 [HTRIdb; PMID 19828020]
13. NFKB1 complex induces transcription of GDF15 [ExTRI, HTRI, NTNU.Curated; PMID 15757899]
14. NFKB1+NFKB2 complex induces transcription of GDF15 [ExTRI, HTRI, NTNU.Curated; PMID 15757899]
15. NFKB1+REL complex induces transcription of GDF15 [ExTRI, HTRI, NTNU.Curated; PMID 15757899]
16. NFKB1+RELA complex induces transcription of GDF15 [ExTRI, HTRI, NTNU.Curated; PMID 15757899]
17. NFKB1+RELB complex induces transcription of GDF15 [ExTRI, HTRI, NTNU.Curated; PMID 15757899]
18. NFKB2 complex induces transcription of GDF15 [ExTRI, HTRI, NTNU.Curated; PMID 15757899]
19. NFKB2+REL complex induces transcription of GDF15 [ExTRI, HTRI, NTNU.Curated; PMID 15757899]
20. NFKB2+RELA complex induces transcription of GDF15 [ExTRI, HTRI, NTNU.Curated; PMID 15757899]
21. NFKB2+RELB complex induces transcription of GDF15 [ExTRI, HTRI, NTNU.Curated; PMID 15757899]
22. PITX1 (Pituitary homeobox 1) induces transcription of GDF15 [ExTRI, NTNU.Curated; PMID 17762884]
23. REL complex induces transcription of GDF15 [ExTRI, HTRI, NTNU.Curated; PMID 15757899]
24. RELA complex induces transcription of GDF15 [ExTRI, HTRI, NTNU.Curated; PMID 15757899]
25. RELA (Transcription factor p65) induces transcription of GDF15 [ExTRI, HTRI, HTRIdb, NTNU.Curated, DoRothEA confidence D; PMID 15757899]
26. RELA+RELB complex induces transcription of GDF15 [ExTRI, HTRI, NTNU.Curated; PMID 15757899]
27. RELB complex induces transcription of GDF15 [ExTRI, HTRI, NTNU.Curated; PMID 15757899]
28. REL+RELA complex induces transcription of GDF15 [ExTRI, HTRI, NTNU.Curated; PMID 15757899]
29. REL+RELB complex induces transcription of GDF15 [ExTRI, HTRI, NTNU.Curated; PMID 15757899]
30. SP3 (Transcription factor Sp3) induces transcription of GDF15 [ExTRI, NTNU.Curated; PMID 11445565]
31. TP63 (Tumor protein 63) induces transcription of GDF15 [ExTRI, NTNU.Curated; PMID 17637746]
32. TWIST1 (Twist-related protein 1) induces transcription of GDF15 [SIGNOR, TRRUST, DoRothEA confidence D; PMID 19051271]
33. TWIST2 (Twist-related protein 2) induces transcription of GDF15 [SIGNOR, TRRUST, DoRothEA confidence D; PMID 19051271]
34. Transcription factors without a cited paper, each regulates transcription of GDF15: SMAD1 [ReMap, RegNetwork, TRED, DoRothEA confidence B]
35. hsa-miR-3189-3p targets the mRNA of GDF15 [ncRDeathDB; PMID 25698447]
36. hsa-miR-3189-5p targets the mRNA of GDF15 [ncRDeathDB; PMID 25698447]
37. Small molecules without a cited paper, each acts on GDF15: 36462 [CancerDrugsDB]
38. Binding partners, no direction known: GDF15 [BioGRID, HINT, HPRD; PMID 10811612, 9326641, 11141057, 28953886, 29046435, 31535977]; MDFI [HuRI, IntAct; PMID 19060904, 32296183]

Intercellular roles and location: extracellular, intracellular, ligand, secreted